Pathway: lipopolysaccharide biosynthesis
Organism: Hamiltonella defensa subsp. Acyrthosiphon pisum (strain 5AT)

Class: Bacterial outer membrane biogenesis

Member: Probable 4-amino-4-deoxy-L-arabinose-phosphoundecaprenol flippase subunit ArnE, gene arnE (HDEF_0860), UniProt C4K4T7
  Location: Cell inner membrane; Multi-pass membrane protein
  Function: Translocates 4-amino-4-deoxy-L-arabinose-phosphoundecaprenol (alpha-L-Ara4N-phosphoundecaprenol) from the cytoplasmic to the periplasmic side of the inner membrane.
  Evidence for the pathway: by sequence model
